N-hydroxy-2-aminofluorene
Rattus norvegicus, Comparative Toxicogenomics Database, MeSH C001368

Effects on cell and tissue processes:
- N-hydroxy-2-aminofluorene results in increased DNA catabolic process, in Hepatocytes, Cell Line, Tumor (PMID 6337737)
- Paraoxon promotes the reaction [N-hydroxy-2-aminofluorene results in increased DNA catabolic process], in Hepatocytes, Cell Line, Tumor (PMID 6337737)
